HNRNPA2B1
Organism: Homo sapiens
Identifier: P22626
Protein name: Heterogeneous nuclear ribonucleoproteins A2/B1

Regulation collected from pathway and interaction resources:
- PRMT1 (Protein arginine N-methyltransferase 1) acts on HNRNPA2B1 [HPRD-phos; PMID 10772824, 12509629, 15782174]
- CSNK2A1 (Casein kinase II subunit alpha) acts on HNRNPA2B1 [HPRD, PhosphoPoint; PMID 10381337]
- Signalling regulators without a cited paper, each acts on HNRNPA2B1: CHEK1 [PhosphoSite, iPTMnet]; MAP3K7 [PhosphoSite]
- MYC (Myc proto-oncogene protein) induces transcription of HNRNPA2B1 [DoRothEA-A, HTRI, HTRIdb, RegNetwork, SIGNOR, TFactS, TRED, TRRUST, DoRothEA confidence A; PMID 12695333, 12747840, 20010808]
- BRCA1 (Breast cancer type 1 susceptibility protein) represses transcription of HNRNPA2B1 [TRRUST; PMID 21099359]
- E2F4 (Transcription factor E2F4) regulates transcription of HNRNPA2B1 [HTRIdb; PMID 17531812]
- FOXP3 (Forkhead box protein P3) regulates transcription of HNRNPA2B1 [HTRIdb; PMID 20554955]
- hsa-miR-124-3p targets the mRNA of HNRNPA2B1 [miRTarBase; PMID 22895557]
- hsa-miR-30c targets the mRNA of HNRNPA2B1 [miRTarBase; PMID 36259156]
- hsa-miR-326 targets the mRNA of HNRNPA2B1 [miRTarBase; PMID 33907581]
- hsa-miR-340-5p targets the mRNA of HNRNPA2B1 [miRTarBase; PMID 22895557]
- Phosphorylation at Thr159 by CHEK1 [PhosphoSite]
- Phosphorylation at Thr176 by MAP3K7 [PhosphoSite]
- Methylation at Arg191 by PRMT1 [HPRD; PMID 10772824, 12509629, 15782174]
- Binding partners, no direction known: DHX9 [HINT, SPIKE; PMID 18519039, 35271311]; HNRNPA1 [HINT, IntAct; PMID 26496610, 35271311, 30021884]; HNRNPA2B1 [DIP, HINT, IntAct; PMID 23455423, 15518812, 29379020, 32796831, 36528084, 38072051]; HNRNPD [HINT, IntAct; PMID 26496610, 35271311, 30021884]; HNRNPL [BioGRID, DIP, HINT, HPRD, IntAct; PMID 10441480, 23976881, 35271311]; SYNGAP1 [HINT, IntAct; PMID 36950384, 37207277]; TOP1 [HINT, SPIKE; PMID 15848144, 35271311, 17145710]; VHL [BioGRID, HPRD; PMID 11517223]; ZMYM2 [HPRD, SPIKE; PMID 15975576]

Intercellular roles and location: extracellular, intracellular, secreted